# Ornithine carbamoyltransferase (gene ARGF, UniProt P0DH57, HMDBP12582); also called OTCase

Organism: Neisseria meningitidis MC58
EC: 2.1.3.3
Specific function: Reversibly catalyzes the transfer of the carbamoyl group from carbamoyl phosphate (CP) to the N(epsilon) atom of ornithine (ORN) to produce L-citrulline.
Domains: OTCace (PF00185), OTCace_N (PF02729)

## Pathways
Arginine biosynthesis (map00220); Biosynthesis of amino acids (map01230); Biosynthesis of secondary metabolites (map01110); L-arginine biosynthesis

## Associated metabolites
Carbamoyl

## Gene Ontology
Biological process: arginine biosynthetic process via ornithine; citrulline biosynthetic process
Cellular component: cytoplasm
Molecular function: amino acid binding; ornithine carbamoyltransferase activity

## References
PMID 1406254, PMID 10368955, PMID 10710307